Possible Homo sapiens genes, matched automatically to the figure's text: EGFR, SRC, PDK1, IRS1
Possible Mus musculus genes, matched automatically to the figure's text: Egfr, Src, Pdk1

Caption: Cell signaling model for the regulation of glucose metabolism in hepatocytes by taurocholate. TCA can rapidly activate Gαi-dependent G-protein coupled receptor(s) that activate the AKT (insulin signaling pathway). Activated AKT is known to downregulate gluconeogenic genes by phosphorylation of FOX01 and to activate glycogen synthase by phosphorylation of GSK3. PDK-1 in the insulin signaling pathway activates PKCζ, which increases the ability of TCA to activate the farnesoid X receptor (FXR) and increases the transcription of the gene encoding SHP. The induction of SHP protein may play a role in the long term (>3 h) repression of gluconeogenic genes. EGFR, epidermal growth factor receptor; GPCR, G-protein-coupled receptor; GSK3, glycogen synthase kinase-3; IR, insulin receptor; NTCP, Na+/taurocholate cotransporting polypeptide; PDK-1, phosphoinositide-dependent protein kinase-1; PI3K, phosphoinositide-3-kinase; PTX, pertussis toxin; Src, Src kinase; SHP, small heterodimeric partner; TCA, taurocholate.
Paper: Bile acids regulate hepatic gluconeogenic genes and farnesoid X receptor via Gαi-protein-coupled receptors and the AKT pathway. Risheng Cao, et al. J Lipid Res. 2010 Aug;51(8):2234-2244. PMC2903791, F11
Pathway figure: Cell signaling model for the regulation of glucose metabolism in hepatocytes by taurocholate
